Dorzolamide (INN)
KEGG drug D07871
Also called: Trusopt (TN)

Properties:
- Formula: C10H16N2O4S3
- Exact mass: 324.0272
- Mol weight: 324.45

Efficacy:
- Antiglaucoma, Carbonic anhydrase inhibitor

Pathways of the targets:
- Proximal tubule bicarbonate reclamation (hsa04964)

Metabolism:
- Enzyme: CYP2C9, CYP2C19, CYP3A4

Class:
- Cardiovascular agent
- DG01534  Carbonic anhydrase inhibitor
- Ophthalmic agent
- DG03201  Intraocular pressure lowering agent
- Metabolizing enzyme substrate
- DG01642  CYP2C9 substrate
- DG01639  CYP2C19 substrate
- DG01633  CYP3A/CYP3A4 substrate
- DG02913  CYP3A4 substrate

Classification:
- Anatomical Therapeutic Chemical (ATC) classification > S SENSORY ORGANS > S01 OPHTHALMOLOGICALS > S01E ANTIGLAUCOMA PREPARATIONS AND MIOTICS > S01EC Carbonic anhydrase inhibitors > S01EC03 Dorzolamide
- Drug groups > Cardiovascular agent > DG01534  Carbonic anhydrase inhibitor > DG01135  Dorzolamide
- Drug groups > Ophthalmic agent > DG03201  Intraocular pressure lowering agent > DG01135  Dorzolamide
- Drug groups > Metabolizing enzyme substrate > DG01642  CYP2C9 substrate > DG01135  Dorzolamide
- Drug groups > Metabolizing enzyme substrate > DG01639  CYP2C19 substrate > DG01135  Dorzolamide
- Drug groups > Metabolizing enzyme substrate > DG01633  CYP3A/CYP3A4 substrate > DG02913  CYP3A4 substrate > DG01135  Dorzolamide
- Target-based classification of drugs > Enzymes > Lyases (EC4) > Aldehyde-lyases > CA
- Drug metabolizing enzymes and transporters [br08309.html] > Drug metabolizing enzymes

Comment:
- Diuretic action
- Same as: C06969
- ATC code: S01EC03
- Chemical structure group: DG01135
- Product (DG01135): D00653<JP/US>

Cross-references:
- CAS: 120279-96-1
- PubChem: 96024567
- PDB-CCD: ETS[PDBj]
- LigandBox: D07871
- NIKKAJI: J488.895B
